Reaction: Cyanide + 2-Methylbenzaldehyde <-> (2S)-Hydroxy-(2-methylphenyl)acetonitrile (SABIO-RK)

Baliospermum montanum: (S)-hydroxynitrile lyase (EC 4.1.2.47), bmhnl (D1MX73). Source: S-selective hydroxynitrile lyase from a plant Baliospermum montanum: molecular characterization of recombinant enzyme (PMID 21352863).
  2-Methylbenzaldehyde + Cyanide => (2S)-Hydroxy-(2-methylphenyl)acetonitrile; tissue leaf; rate law Michaelis-Menten; recombinant; pH 4, 25 °C; kcat/Km(2-Methylbenzaldehyde) 2470 M^-1 s^-1, kcat 53.6 s^-1, Vmax 0.001817 mol s^-1 g^-1, Km(2-Methylbenzaldehyde) 0.0217 M